Ca2+ Signaling and Its Potential Targeting in Pancreatic Ductal Carcinoma
Ca2+ Signaling and Its Potential Targeting in Pancreatic Ductal Carcinoma. Louay Bettaieb, et al. Cancers (Basel). 2021 Jun;13(12):3085. PMC8235326, F2

Calcium signaling is involved in the cell proliferation and apoptosis in PDAC. PDACs overexpress PMCA4 and TG2, which have an anti-apoptotic and pro-apoptotic effect, respectively. Also, SMTD1 and BNIP3, which have a pro-apoptotic effect, are under-expressed in PDAC. Under-expression of BNIP3 is driven by over-expression of S100A4. Gastrin has an anti-apoptotic effect via an inhibitory phosphorylation of FOXO3 and BAD by AKT. SOCE activates both the PI3K/AKT/mTOR pathway and the nuclear translocation of NF-κB, which promotes proliferation. In addition, it prevents the overactivation of the MAPK pathway, which can lead to the cell cycle arrest. Also KCa3.1 channel is overexpressed and enhances proliferation. “↑” stands for overexpression and “↓” stands for under-expression. Created using BioRender.com source, accessed on 8 March 2021.

Candidate Homo sapiens genes, from OCR of the figure and alias matching: ORAI1, STIM1, S100A4, BNIP3, BAD, TG, MCU
